A drug

## Properties
* Formula: C22H24ClN5O2
* Exact mass: 429.1870
* Mol weight: 425.91

## Efficacy
* Prokinetic

This drug is Deudomperidone (USAN).
KEGG drug D11864

## Comment
* Treatment of gastroparesis

## Cross-references
* CAS: 2121525-08-2
